Lysine biosynthesis

ModelSEED model template for Gram-positive bacteria, version 7. Each reaction is followed by the functional roles that bring it into a model.

NAD + Homoisocitrate => NADH + CO2 + 2-Oxoadipate (rxn01419; conditional)
  requires: Homoisocitrate dehydrogenase (EC 1.1.1.87) OR isocitrate---homoisocitrate dehydrogenase (EC 1.1.1.286) OR Coenzyme B synthesis from 2-oxoglutarate: steps 5, 9, and 13
H2O + N-acetyl-LL-2,6-diaminopimelate <=> Acetate + LL-2,6-Diaminopimelate (rxn01972; conditional)
  requires: N-acetyl-L,L-diaminopimelate deacetylase (EC 3.5.1.47)
LL-2,6-Diaminopimelate <=> meso-2,6-Diaminopimelate (rxn01974; conditional)
  requires: Diaminopimelate epimerase alternative form predicted for S.aureus (EC 5.1.1.7) OR Diaminopimelate epimerase (EC 5.1.1.7)
H+ + meso-2,6-Diaminopimelate => CO2 + L-Lysine (rxn00313; conditional)
  requires: Diaminopimelate decarboxylase (EC 4.1.1.20) OR (Orn/DAP/Arg family decarboxylase AND Orn/DAP/Arg decarboxylase family protein)
H2O + N-Succinyl-L-2,6-diaminopimelate <=> Succinate + LL-2,6-Diaminopimelate (rxn01973; conditional)
  requires: N-succinyl-L,L-diaminopimelate desuccinylase (EC 3.5.1.18) OR (Acetylornithine deacetylase/Succinyl-diaminopimelate desuccinylase and related deacylases AND Succinyl-diaminopimelate desuccinylase)
2-Oxoglutarate + LL-2,6-Diaminopimelate => H2O + L-Glutamate + H+ + tetrahydrodipicolinate (rxn07441; conditional)
  requires: L,L-diaminopimelate aminotransferase (EC 2.6.1.83) OR LL-diaminopimelate aminotransferase (EC 2.6.1.83), predicted alternative OR L,L-diaminopimelate aminotransferase (EC 2.6.1.83), DapL2 type OR L,L-diaminopimelate aminotransferase (EC 2.6.1.83), methanococcal
NAD + tetrahydrodipicolinate <=> NADH + H+ + Dihydrodipicolinate (rxn02928; conditional)
  requires: Dihydrodipicolinate reductase (EC 1.3.1.26)
NADP + tetrahydrodipicolinate <=> NADPH + H+ + Dihydrodipicolinate (rxn02929; conditional)
  requires: 4-hydroxy-tetrahydrodipicolinate reductase (EC 1.17.1.8)
ATP + L-2-Aminoadipate => PPi + alpha-Aminoadipoyl-C6-AMP (rxn02224; conditional)
  requires: L-aminoadipate-semialdehyde dehydrogenase small subunit (EC 1.2.1.31) OR L-aminoadipate-semialdehyde dehydrogenase large subunit (EC 1.2.1.31)
ATP + L-2-Aminoadipate + alpha-Aminoadipate carrier protein LysW <=> ADP + Phosphate + H+ + LysW-gamma-L-alpha-aminoadipate (rxn16617; conditional)
  requires: alpha-aminoadipate--LysW ligase (EC 6.3.2.43)
ATP + LysW-gamma-L-alpha-aminoadipate <=> ADP + LysW-gamma-L-alpha-aminoadipyl 6-phosphate (rxn16618; conditional)
  requires: [LysW]-aminoadipate kinase
NADPH + H+ + LysW-gamma-L-alpha-aminoadipyl 6-phosphate => NADP + Phosphate + LysW-gamma-L-alpha-aminoadipate 6-semialdehyde (rxn16619; conditional)
  requires: N-acetyl-gamma-aminoadipyl-phosphate reductase (EC 1.2.1.-) OR [LysW]-L-2-aminoadipate 6-phosphate reductase
L-Glutamate + LysW-gamma-L-alpha-aminoadipate 6-semialdehyde <=> 2-Oxoglutarate + LysW-gamma-L-lysine (rxn16620; conditional)
  requires: [LysW]-aminoadipate semialdehyde transaminase
2-Oxoglutarate + N-acetyl-LL-2,6-diaminopimelate <=> L-Glutamate + L-2-Acetamido-6-oxopimelate (rxn03086; conditional)
  requires: N-acetyl-L,L-diaminopimelate aminotransferase (EC 2.6.1.-)
H2O + Acetyl-CoA + tetrahydrodipicolinate => CoA + L-2-Acetamido-6-oxopimelate (rxn03030; conditional)
  requires: 2,3,4,5-tetrahydropyridine-2,6-dicarboxylate N-acetyltransferase (EC 2.3.1.89)
Homocitrate <=> H2O + cis-Homoaconitate (rxn02466; conditional)
  requires: Methanogen homoaconitase, large subunit (EC 4.2.1.114) AND Methanogen homoaconitase, small subunit (EC 4.2.1.114)
Homoisocitrate <=> H2O + cis-Homoaconitate (rxn03034; conditional)
  requires: Methanogen homoaconitase, large subunit (EC 4.2.1.114) AND Methanogen homoaconitase, small subunit (EC 4.2.1.114)
Pyruvate + L-Aspartate4-semialdehyde => H2O + H+ + (2S,4S)-4-Hydroxy-2,3,4,5-tetrahydrodipicolinate (rxn40037; conditional)
  requires: 4-hydroxy-tetrahydrodipicolinate synthase (EC 4.3.3.7) AND Dihydrodipicolinate synthase family protein bll7272 AND dihydrodipicolinate synthetase AND Dihydrodipicolinate synthase family protein PP2639 AND Dihydrodipicolinate synthase family AND Dihydrodipicolinate synthase family PA0223 AND Dihydrodipicolinate synthase family protein RL4423 AND Dihydrodipicolinate synthase family protein APECO1_1389
H2O + NAD + tetrahydrodipicolinate <=> NADH + H+ + (2S,4S)-4-Hydroxy-2,3,4,5-tetrahydrodipicolinate (rxn39451; conditional)
  requires: 4-hydroxy-tetrahydrodipicolinate reductase (EC 1.17.1.8)
H2O + Succinyl-CoA + tetrahydrodipicolinate => CoA + N-Succinyl-L-2-amino-6-oxopimelate (rxn03031; conditional)
  requires: 2,3,4,5-tetrahydropyridine-2,6-dicarboxylate N-succinyltransferase (EC 2.3.1.117)
2-Oxoglutarate + N-Succinyl-L-2,6-diaminopimelate <=> L-Glutamate + N-Succinyl-L-2-amino-6-oxopimelate (rxn03087; conditional)
  requires: N-succinyl-L,L-diaminopimelate aminotransferase alternative (EC 2.6.1.17) OR N-succinyl-L,L-diaminopimelate aminotransferase (EC 2.6.1.17) OR N-succinyldiaminopimelate aminotransferase (EC 2.6.1.17) OR N-succinyl-L,L-diaminopimelate aminotransferase (EC 2.6.1.17), type 2 OR succinyldiaminopimelate transaminase (EC 2.6.1.17)
H2O + NADP + meso-2,6-Diaminopimelate <=> NADPH + NH3 + H+ + L-2-Amino-6-oxopimelate (rxn01991; conditional)
  requires: Meso-diaminopimelate D-dehydrogenase (EC 1.4.1.16)
L-2-Amino-6-oxopimelate => H2O + H+ + tetrahydrodipicolinate (rxn03012; spontaneous)
ATP + meso-2,6-Diaminopimelate + UDP-N-acetylmuramoyl-L-alanyl-D-glutamate => ADP + Phosphate + H+ + UDP-N-acetylmuramoyl-L-alanyl-D-gamma-glutamyl-meso-2-6-diaminopimelate (rxn02011; conditional)
  requires: UDP-N-acetylmuramoylalanyl-D-glutamate--2,6-diaminopimelate ligase (EC 6.3.2.13) OR UDP-N-acetylmuramoyl-dipeptide--2,6-diaminopimelate ligase (EC 6.3.2.13)
ATP + Ala-Ala + UDP-N-acetylmuramoyl-L-alanyl-D-gamma-glutamyl-meso-2-6-diaminopimelate => ADP + Phosphate + H+ + UDP-N-acetylmuramoyl-L-alanyl-D-glutamyl-6-carboxy-L-lysyl-D-alanyl- D-alanine (rxn03164; conditional)
  requires: UDP-N-acetylmuramoylalanyl-D-glutamyl-2,6-diaminopimelate--D-alanyl-D-alanine ligase (EC 6.3.2.10) OR UDP-N-acetylmuramoyl-tripeptide--D-alanyl-D-alanine ligase (EC 6.3.2.10)
NADPH + H+ + Aminoadip.-S <=> NADP + 2-Aminoadipate 6-semialdehyde + Holo-Lys2 (rxn06675; conditional)
  requires: L-aminoadipate-semialdehyde dehydrogenase small subunit (EC 1.2.1.31) AND L-aminoadipate-semialdehyde dehydrogenase large subunit (EC 1.2.1.31)
alpha-Aminoadipoyl-C6-AMP + Holo-Lys2 => AMP + H+ + Aminoadip.-S (rxn06802; conditional)
  requires: L-aminoadipate-semialdehyde dehydrogenase small subunit (EC 1.2.1.31) AND L-aminoadipate-semialdehyde dehydrogenase large subunit (EC 1.2.1.31)
H2O + LysW-gamma-L-lysine => L-Lysine + alpha-Aminoadipate carrier protein LysW (rxn16621; conditional)
  requires: [LysW]-lysine hydrolase
H2O + NADP + tetrahydrodipicolinate <=> NADPH + H+ + (2S,4S)-4-Hydroxy-2,3,4,5-tetrahydrodipicolinate (rxn39452; conditional)
  requires: 4-hydroxy-tetrahydrodipicolinate reductase (EC 1.17.1.8)